Candidate Homo sapiens genes, from OCR of the figure and alias matching: FANCM, SLX4, REV1, FAN1

Caption: Pathways of ICL repair. Replication-independent mechanisms are highlighted in the pink box (left). Four steps are shown (left). Three distinct mechanisms can sense ICL lesions (indicated by a red line) (top): repair proteins recognizing distortion in the DNA helix (left column), a transcribing polymerase (middle column) or a replisome blocked by the lesion (right column). Recognition can occur through dedicated repair enzymes (NER or MMR) or following collision during DNA transactions. Several nucleases are thought to participate in the incision steps (second row), however, their exact sites of action are not defined. XPR/ERCC1, by analogy with NER, is thought to act 5′ of the ICLs, whereas the 3′ nuclease acting in RIR is not known (?). The FA pathway regulates the activity of nucleases in the replication-dependent pathway. FANCM facilitates fork regression whereas other FA proteins could recruit nucleases. Specific translesion synthesis nucleases participate in distinct repair pathways (third row): Polκ and Polζ in replication-independent repair and Rev1 and Polζ in the replication-dependent pathway. More than one DNA polymerase could be involved in the repair of an ICL. Replication-dependent ICL repair generates a DSB intermediate (bottom left), which is ultimately repaired via homologous recombination.
Paper: The differences between ICL repair during and outside of S-Phase. Hannah L. Williams, et al. Trends Biochem Sci. ;38(8):386-393. PMC3763924, Figure 1
Pathway figure: Pathways of ICL repair
